Volatile Organic Compounds
Drosophila melanogaster, Comparative Toxicogenomics Database, MeSH D055549

Interactions in context:
- [Volatile Organic Compounds results in increased abundance of 1-octen-3-ol] which results in decreased activity of CAT protein (PMID 32890927)
- DRONC protein affects the susceptibility to Volatile Organic Compounds (PMID 24307503)
- [Volatile Organic Compounds results in increased abundance of 1-octen-3-ol] which results in increased phosphorylation of MAPK1 protein (PMID 32890927)
- [Volatile Organic Compounds results in increased abundance of 1-octen-3-ol] which results in increased phosphorylation of MAPK3 protein (PMID 32890927)
- [Volatile Organic Compounds results in increased abundance of 1-octen-3-ol] which results in decreased expression of P38C mRNA (PMID 32890927)
- [Volatile Organic Compounds results in increased abundance of 1-octen-3-ol] which results in increased expression of P53 mRNA (PMID 32890927)
- RPR protein affects the susceptibility to Volatile Organic Compounds (PMID 24307503)

Effects on cell and tissue processes:
- [Volatile Organic Compounds results in increased abundance of 1-octen-3-ol] which results in increased cysteine-type endopeptidase activity, in Body Regions (PMID 32890927)
- [Volatile Organic Compounds results in increased abundance of 1-octen-3-ol] which results in increased detection of oxidative stress, in Body Regions (PMID 32890927)
- [[Volatile Organic Compounds results in increased abundance of 1-octen-3-ol] which results in increased detection of oxidative stress] which results in increased abundance of Nitrites, in Body Regions (PMID 32890927)
- [Volatile Organic Compounds results in increased abundance of 1-octen-3-ol] which results in decreased locomotion involved in locomotory behavior (PMID 32890927)
- [Volatile Organic Compounds results in increased abundance of 1-octen-3-ol] which results in decreased mitochondrion organization, in Mitochondria (PMID 32890927)
- [Volatile Organic Compounds results in increased abundance of 1-octen-3-ol] which affects regulation of oxidative phosphorylation, in Mitochondria (PMID 32890927)
- [Volatile Organic Compounds results in increased abundance of 1-octen-3-ol] which results in increased superoxide dismutase activity, in Body Regions (PMID 32890927)
